BRD7 (bromodomain containing 7)
Signalling relations curated in SPIKE. Organism: Homo sapiens.

- Upstream: DENND4A inhibits (-) BRD7 by transcription regulation [Liu 2008, PMID 19111069]
- Interacts with: BTBD2 (IP) [PMID 16169070]; FTH1 (IP) [PMID 16169070]; RIF1 (Y2H) [PMID 15383276]; PAFAH1B3 (IP) [PMID 16169070]; BARD1 (IP) [PMID 15383276, 16713569]; NEFL (IP) [PMID 15383276, 16713569]; RRP1 (Y2H) [PMID 16169070]; H3C2 [PMID 12489984]; UBE2I (Y2H) [PMID 19549727]; BHLHE40 (IP) [PMID 16169070]; AGR2 (IP) [PMID 16169070, 16713569]; H4C15 [PMID 12489984]; HNRNPUL1 [PMID 12489984]; RPLP1 (IP) [PMID 16169070]; LAMA4 (IP) [PMID 16169070]; DVL1 [PMID 12941796]; PSMD11 (IP) [PMID 16169070]; MAGEH1 (Y2H) [PMID 15383276]; SERPINB9 (IP) [PMID 16169070]; H2BC1 [PMID 12489984]; H2AC1 [PMID 12489984]; CEP126 (Y2H) [PMID 17145710]; LRIF1 (Y2H) [PMID 15383276]